Transferrin[Fe(II)]2 (cpd12240) in ModelSEED biochemistry

KEGG C03029; BiGG tfenfe2

Consumed in:
- NAD + Transferrin[Fe(II)]2 <=> NADH + H+ + Transferrin[Fe(III)]2 (rxn06598, EC 1.16.1.2)
- Transferrin[Fe(II)]2 <=> Fe + Apotransferrin (rxn06599)
- Transferrin[Fe(II)]2 <=> Fe+2 + Apotransferrin (rxn35393)
- Transferrin[Fe(II)]2 <=> 2 Fe+2 + Apotransferrin (rxn39446)